# TUP1 regulon (part 2 of 3)

Organism: Saccharomyces cerevisiae S288c
Source: YEASTRACT+
Targets: 4442 genes: 574 with DNA binding evidence, 4261 with expression evidence, 393 with both
Sign: positive means that the factor raises the gene's expression

ATP12, ATG27, RPL17B, CPS1, SET2, ERG20, TPK1, VPS35, RPA34, IDS2, SFH5, ROQ1, TIM17, YAK1, RPB4, TIF2, NIT2, MTC1, ALB1, RPE1, YJL118W, PHO86, CCT7, GZF3, GSH1,
SAP185, PHS1, BCK1, BBC1, MPS3, CCT3, VTC4, RPC17, NOP9, YJL009W, CCT8, CTK2, SYS1, COX16, OST1, PRE3, AVT1, SUI2, YJR015W, ILV3, RBH2, URB2, VPS55, SSC1, TAH11,
BFA1, KCH1, PTK2, CCT5, ARP3, TOR1, RFC2, HAM1, LIA1, YJR071W, CDC11, YJR087W, VPS25, URA8, SOD1, ECM27, NNF1, STE24, ILM1, RPS5, YJR124C, VPS70, EFM3, MNS1, NMD5,
XPT1, SGM1, TIM8, TTI2, MET5, HOM6, IPA1, PMT4, RPS4A, YJR146W, HMS2, BAT2, YJR149W, URA1, YRA2, DOA1, SAC1, UBA1, STE6, EMC3, ADD66, PEX1, ACP1, DPH2, CNB1,
MTR2, FAS1, PRS1, RPL17A, LST4, ZRT3, SNU114, KKQ8, ELF1, RCN1, APE2, RPS27A, SRP102, YKL153W, GPM1, NNR2, DBR1, AVT3, RPT1, LTV1, TGL1, MRPL31, CMC1, APL2, MYO3,
PMU1, PGM1, RRN3, OAC1, VPH2, SBA1, PRR1, YKL115C, RAD27, AAT1, GFA1, YPF1, BUD2, CAB3, TEF4, VMA5, DHR2, PSG1, YKL076C, MUD2, LHS1, STB6, OSI1, YKL070W, YKL069W,
NUP100, MNR2, FBA1, MPE1, TOA2, DEF1, ANR2, DCW1, PTM1, RGT1, TUL1, YKL033W-A, TTI1, YKL030W, MAE1, TFA1, TCD2, URA6, SKA1, CDC16, MAK11, RAM2, SWD2, HCS1, PUT3,
ARC19, PRP40, CCE1, UFD4, MRT4, CAP1, BYE1, AUR1, MRP17, DID4, MET14, RSC4, YPT52, MIC60, YKR018C, ALY1, NTR2, DBP7, RPC37, GCN3, SET3, SPC34, UIP5, YKR045C, YKR047W,
NAP1, TRM2, RPS21A, TIF1, KTR2, LAS1, OAF3, PAM17, YKR073C, MSA2, MTD1, RPF2, NUP133, OMA1, TVP38, TGL4, ESL2, SKG1, YLL066C, RPL8B, YLL037W, SSA2, DPS1, EMC6, SOF1,
PSR1, DRS1, MMM1, DNM1, NOC3, PAM18, PPR1, MEU1, YEH2, SDO1, AAT2, RPL15A, AFB1, YLR041W, NFG1, PDC1, RPS0B, REX2, FRS1, PER33, SND2, RPL10, YLR076C, SIC1, EMP70,
GAA1, SUL2, GIS3, ICT1, ERG27, CCW12, YLR112W, HOG1, YPS1, DIP2, PDC5, NHA1, STM1, YLR152C, ACS2, ASP3-3, YLR162W, DPH5, CBF5, SAM1, TOS4, RPL37A, EMG1, MDL1, HCR1,
NCW2, PWP1, NOP56, HMX1, ENT2, HRD3, SEC13, FRE1, UTP13, CSC1, ARV1, MAP1, CDD1, RCK2, YEF3, YLR257W, HSP60, RED1, RPS28B, PIG1, YLR278C, GSP1, MMS22, JIP3, MID2,
YLR334C, VRP1, YLR338W, YLR339C, RPP0, FKS1, GAS2, RPL26A, KAP95, ORM2, TAL1, ILV5, RSC2, ADE13, GRX8, SSQ1, ARC18, ELO3, VID22, SEC61, YLR379W, CSR1, RPS29A, STE23, CCW14,
AFG2, SKI2, YLR402W, DUS4, INA1, PUN1, URA4, RPN13, MAG2, CRN1, IMD3, CNA1, RPS1A, VMA6, RPL6B, FPR4, LEU3, SST2, YLR458W, YLR462W, YLR463C, YLR464W, YLR465C, YRF1-4, YRF1-5,
YML133C, ERO1, RSC9, ERG13, PGA3, TUB3, NAB6, VAN1, TAF8, BUL2, COQ5, ZDS2, PML39, URA5, PRE8, ALO1, YML082W, DUS1, CPR3, HMG1, FPR3, RPL6A, ERV41, RPS1B, IMD4,
YML053C, PRP39, YMD8, USA1, RPS17A, APT1, UNG1, OST6, YML018C, TAF11, TRM9, ERV25, ERG6, VRL1, PLB2, MRPL3, IMP2, MCM1, YMR046W-A, ERB1, RNA14, RCO1, SEC14, NAM7, ADH3,
YMR085W, VBA1, NPL6, UTP15, YMR099C, MUB1, LAF1, ILV2, MYO5, MGR3, ASC1, ASI1, YMR119W-A, ADE17, RPL15B, PKR1, DLT1, POM152, DPI35, RRB1, RPL13B, TIF34, YMR153C-A, RIM13, YMR158C-A,
HSC82, TOM40, PFK2, ERG12, MGL2, SCJ1, GAS3, GUA1, ERG8, RNH1, RNA1, YHM2, RPL20A, ZRC1, FAA4, DSK2, LCB1, ADE4, ADH2, GAS1, PSE1, NIP1, UPA2, DIA1, PEX6,
EGT2, PFA3, KRE1, EMW1, RFA2, MCK1, RPS19B, WSC2, BNI1, PIK1, YIF1, FOL1, GIS2, RPA49, CRS1, VPS75, SLA2, YNL235C, ADE12, SSB2, SPS18, YNL190W, SRP1, TDA7, YNL170W,
RIA1, DBP2, YNL108C, AVT4, MIC27, RPS7B, APP1, MKT1, MKS1, MLF3, MSK1, RPL16B, FKH2, RPL9B, SUN4, YDJ1, YNL058C, YIP3, YNL043C, HHT2, HDA1, ARK1, PYP1, URK1, PHO91,
SMM1, ACC1, RCF2, ARE2, YNR021W, MRPL50, COQ2, YNR042W, MVD1, AGA1, PET494, TRM112, LYS9, HOL1, MNT4, YNR065C, DSE4, AAD15, ENB1, RIB4, PPM2, ALR1, MDH2, TRM13, TRM11,
HRP1, RPS19A, PAP2, MDY2, YOL106W, NDJ1, IZH4, SDD3, WRS1, YPQ1, ADH1, BRX1, MDM20, THP1, MET22, PRS5, ARG1, YOL057W, SPE2, YOL046C, NOP12, RPS15, RPP2A, PRE6, YOL036W,
MSE1, MDM38, LAG2, DIS3, TAT2, TOS7, CMK2, YOL014W, YOL013W-A, PLB3, RCL1, CSI2, SIN3, IZH2, ALG6, CYC2, STD1, NOB1, CKA2, RPL3, VPS5, GYP1, ATX2, OST3, YVC1,
RKI1, MCA1, YOR199W, DED1, NPT1, RPB10, STE13, MKK1, RPL33B, ABP140, SSP2, PUS7, APC5, CLP1, NAT5, TRE2, RPT4, GCD1, PNT1, PAC1, VPH1, FSF1, CAF20, YOR283W, YOR309C,
NOP58, PMT3, PRO2, ALA1, TYE7, GDS1, HAP5, PRT1, NUD1, GDH1, FRE5, YOR385W, ERR2, FEX2, SAM3, SAM4, DIP5, APM1, THI21, RBD2, HUT1, YAR1, YPL238C, SUI3, RVB2,
FAS2, NEW1, MMT2, FLC1, TYW1, RPL7B, YPL197C, NAB3, COX10, SVS1, ATG5, COX11, TBF1, IDI1, HOS3, BEM3, YPL113C, CAR1, SSE1, SYH1, SEC62, SSU1, RPS6A, BRO1, RPS9A,
GPI2, MNN9, DIG1, YPL044C, NOP4, EGD1, PMA2, SVL3, PHO85, TRM44, ERG10, MET12, VTC3, SWI1, YPR002C-A, AIM45, RPA135, TIF6, EAF3, SRO7, HTS1, GLN1, VMA13, TIF5, MAK3,
NHP6A, ARO7, SPE3, TKL1, OPY2, YPR076W, GEM1, PTA1, CDC24, RBG1, FUN19, POP5, PRP45, SAW1, MAK16, PMT2, FUN30, TPD3, DEP1, SPO7, ERP2, EFB1, VPS8, NUP60, SWD1,
ADE1, KIN3, UIP3, KTD1, MST28, SWH1, YAR075W, YBL113C, YBL112C, YBL111C, YBL107W-A, RTG3, SFT2, ATP1, BNA4, MRX3, RPL32, MAP2, YBL083C, ALG3, ILS1, RPS8A, YBL070C, PRS4, SHP1,
PTC3, SAS3, PIN4, SEC17, PRE7, HEK2, RPL19B, LSM2, NCL1, RFT1, FUS3, SCT1, SLA1, HTA2, RER2, COQ1, GPI18, RCR1, FLR1, HHT1, YBR012C, MNN2, YPK3, CDS1, RKM3,
CSG2, QDR3, TCM62, MRX18, ORC2, TRM7, BAP2, TAT1, YBR071W, PFF1, YBR075W, ECM8, ECM33, RPG1, UBC4, RPL19A, RFC5, KHA1, TOK1, TRL1, YJL086C, TAX4, SCP160, PRY3, APQ13,
ARG2, UTP18, MRPL8, LAS21, NUP82, PEP8, CHM7, GYP6, MHP1, NSP1, SNX4, KAR2, HCA4, YAR009C, YBR219C, YDR034C-C, YDR098C-A, YDR170W-A, YDR210C-C, YDR210W-A, YDR316W-A, YDR365W-B, YDR365W-A, LYS20, YEL076C,
IMP21, YER138C, YER137C-A, YER159C-A, YGR038C-A, YGR038C-B, YAR010C, YGR027W-A, YGR109W-B, YGR109W-A, YGR161C-C, YHL009W-B, YJR027W, YJR028W, YJR026W, YLR035C-A, YLR157C-A, YLR227W-A, YLR256W-A, YLR410W-A, YML040W, YMR045C, YNL284C-A, YNL054W-A, YOL103W-B,
YOL103W-A, YOR142W-B, YOR192C-A, YOR343W-B, YOR343W-A, YPL257W-A, YPL257W-B, YBL005W-A, YBR012W-A, YBL101W-A, YBR012W-B, YCL020W, YDR261W-A, YDR261W-B, YFL002W-B, YGR161W-A, YGR161W-B, YHR214C-B, YHR214C-C, YJR029W, YLR410W-B, YML045W-A, YMR046C, YMR050C, YMR051C,
YOR192C-B, YPR158W-B, YAL069W, YIL082W

RNA-seq analysis - WT vs TF Deletion (indirect evidence; Nikolov 2022, PMID 35413952). Strain DC3. Condition: Cultures grown to early logarithmic phase in YEP containing 3% glucose. Transcription factor gene deletion. Genes positively regulated (1545):
SEO1, NHP6B, YBR090C, TIM12, YBR096W, YMC2, SND3, CMD1, YSA1, CBP6, MRPL36, ATG14, OPY1, MEC1, YBR137W, YBR138C, RTC2, TBS1, RPB5, IFA38, YSY6, ARL1, UBS1, TYR1, POP7,
PEX32, UMP1, RPS6B, MBA1, NTC20, RPL21A, RIM2, AIM4, DER1, YBR209W, ERV15, AME1, SDS24, ATG12, SLX1, OM14, DAD3, ABD1, ERT1, YBR242W, GPX2, SRB6, RCF3, RIB5, POP4,
SHG1, YBR259W, MIC12, MRPL37, SDH8, DPB3, BSD2, VBA2, COS2, HMLALPHA1, MRC1, KRR1, PEX34, KAR4, SPS22, POF1, GRX1, MXR2, RRP7, HIS4, YCL002C, RER1, YCL001W-A, YCR001W, MRPL32,
CIT2, RVS161, POL4, CTO1, SRD1, PET18, MAK31, HTL1, HSP30, RIM1, RPS14A, BPH1, RBK1, MATALPHA2, YCR041W, YCR043C, PER1, CTR86, TAH1, AHC2, TUP1, YCR085W, YCR090C, OCA4, HMRA2,
HMRA1, YCR099C, COS7, ADY3, YPD1, OST4, FMP45, DTD1, RRI1, SHR3, MGT1, ARF1, RPL35A, RPL41A, INH1, FAP7, CDC36, ENT1, MSH5, RPN5, CRD1, BPL1, ARF2, RPL35B, RDI1,
RPL41B, CDC53, STF1, HNT1, EXP1, IWR1, MSS2, QRI7, SNU23, SRP14, UBX3, NUR1, YDL085C-A, RPL31A, YET3, BDF2, CBS1, COX9, PEX19, RAD59, LHP1, STP4, MRP10, FAD1, MTF2,
PRP11, MRX9, GPM2, ERP3, TSC13, GRX6, APC11, RPT2, PTC1, ATP16, NHP10, RMD1, YRB1, RAD57, MAF1, PSF1, RAD61, DAD1, ATG31, SES1, RAD28, MIX14, MRH1, RSM10, RPC11,
BAP3, DET1, EMC10, TGL2, UBC5, AIM7, RPS13, RRG1, RTR2, OCA6, DOS2, DOA4, FMP16, PAA1, SNF11, SHU2, PET100, TFB5, VPS41, TVP23, SSS1, SLU7, GRX3, TVP15, FOB1,
YDR114C, MRX14, APC4, DPB4, ECM18, SWF1, MTC5, RGP1, RUB1, TRM82, SEC5, TAF10, CDC37, ARG82, UBC1, CSN9, NVJ3, SAS4, PLP1, ATC1, UPS3, MSS116, CAB5, SPC19, RAV2,
YDR209C, GCD6, SPR28, YDR222W, HTB1, HTA1, COX20, FMN1, YDR248C, MET32, RMD5, RKM4, GLO2, YDR274C, PMP3, RNH202, PHM6, MRX10, DPP1, MGP12, NSE3, BFR2, GPI11, CPR5, HNT2,
PFU1, PMT7, SRB7, SSF2, IPK1, MCM21, YFT2, DAD4, TIM11, PEP7, SKP1, PEX3, MRX8, FCF1, HXT7, HXT6, SVF1, CNL1, GGA1, BCP1, SEM1, XRS2, DXO1, VPS74, FRQ1,
PHO92, ATP17, LSM6, SDH6, YRA1, COI1, NKP1, MUS81, IAT4, SPT3, SHE9, NCB2, HPT1, TRS120, SYF1, RPL12B, DYN2, RPN9, BNA7, GPI17, PPM1, RPS17B, RPS18A, GUK1, TLG1,
SDC1, RPL27B, PRP3, PEX29, VPS60, MZM1, RSM28, RPL37B, SAM2, LPP1, SDH7, EMI1, GRX2, SLF1, FPR2, QCR7, KRE28, IRC4, YRF1-1, RMD6, HPA3, VMA8, TCA17, YEL028W, VMA3,
RIP1, TIM9, PMP2, UBC8, GIM4, NOP16, PAC2, NTF2, PRE1, FAA2, SBH2, CHO1, CHZ1, PHM8, KRE29, MXR1, ERG28, SPO73, ISD11, RSM18, RPL34A, PCL6, RRT13, RGI1, TDA2,
ALD5, RPS24A, YOS1, SBH1, IES5, PUP3, RPS8B, SSA4, RTT105, LSM4, RPL23B, YER121W, NSA2, COM2, RPS26B, GLC7, GDI1, YER137C, YER138W-A, RTR1, EMP65, MAG1, LSM5, BUR6, GCG1,
TMT1, DMC1, FMP10, COS4, EMP47, FMP32, SEC53, OTU1, YPT1, RPL22B, HAC1, AGX1, CAF16, GYP8, SMX2, HSP12, YFL012W, SEC4, SPB4, LOC1, YPI1, RPN11, FAR7, MIC19, DCV1,
PES4, ULI1, ERJ5, KEG1, IRC6, KGD4, MNT2, ADH4, RMR1, PDE1, TAD1, KAP114, SEC15, TAN1, EMC4, VID30, OST5, MTC3, SDT1, BOL2, YGL204C, EMP24, DSD1, COX13, COX4,
YGL185C, MND1, ATG1, YRB30, YGL159W, LYS5, RPL9A, MRF1, GPI10, YGL138C, MRM2, RPL1B, GPG1, YGL118C, SNF4, CUE3, YGL108C, RPL28, USE1, MMS2, LCL3, MPC1, KXD1, RPB9, PYC1,
DUO1, PKP2, ERV14, TYW3, ALG13, HOP2, RPL24A, RPL30, GET1, MPO1, COG7, STF2, YGR016W, UGA1, VMA7, THG1, YGR026W, RPS25A, MSP1, ERV1, POP6, GSC2, TIM21, RPL26B, ACB1,
MTE1, NQM1, TAM41, MCO32, MUP1, LST7, SPR3, SPT4, VHT1, SMD1, PRP38, MRPL25, RPL11B, DRN1, VMA21, VOA1, YGR117C, RPS23A, VSB1, PHB1, PRE9, VPS62, BTN2, NAT2, RPL24B,
CCM1, YGR153W, GTO1, PEX35, PSD2, QCR9, TDA10, MVB12, CIR1, TRX2, PET54, BNS1, NAS6, YHB1, MIC26, SPG1, MPC3, CPD1, RAD2, BUD32, SAY1, FOL2, EFG1, RTT102, RNH70,
ERV29, BIO2, COS6, COS8, MUP3, ECM29, SPO11, RPS20, OTU2, YHL012W, LAG1, QCR10, LEU5, TIM10, RPL27A, VPS29, RPS27B, MYO1, YHI9, VMA10, DOG2, DOG1, COX6, CIC1, CUP1-1,
YHR054C, CUP1-2, RSC30, VMA22, PAN5, HTD2, RRP4, NOP10, SAE3, LRP1, ERP5, ORC6, LSM12, CIA2, YHR125W, IGO2, YHR138C, RPL42B, RPC10, MRPL6, SPO12, SPO16, LIN1, MPC2, SVP26,
SSP1, PFS1, CTF8, NVJ1, AIM18, CRG1, SOA1, YIL165C, YIL163C, BNR1, GUT2, RPL40A, REV7, TPM2, RPL16A, RRT14, AYR1, RHO3, COX5B, FMC1, FYV10, BMT5, LYS12, YIL089W, YIL086C,
SEC28, SPO22, HOP1, PCI8, RPS24B, YRB2, ARC15, YIL060W, YIL059C, RGI2, RPL34B, DFG10, PIG2, APQ12, EMC5, VID28, SNL1, EST3, URM1, NAS2, BET1, IST3, STS1, SEC11, INA22,
DCG1, DAL7, DAL3, YIR042C, NCE101, PRP21, ACO2, MBB1, RPS14B, RPS22A, RPL39, PFD1, ATG27, RFA3, QCR8, JJJ2, FMP33, FBP26, INO1, RPA34, RPB4, RPS21B, TRK1, NIT2, MTC1,
MDV1, CHS6, MRPL49, PET130, BBC1, RPC17, CTK2, SYS1, COX16, APL1, MHO1, SPC1, CAL4, PEX39, LSM8, MDE1, BNA1, PET191, GEF1, ISY1, HIT1, CDC8, APS2, YAE1, RFC2,
OPI3, MOG1, EAF6, TMH11, STE18, EMC2, RPL43B, YJR096W, YUH1, AIM25, VPS25, ILM1, XPT1, MCM22, TIM8, TTI2, IPA1, YJR142W, MGM101, YJR154W, AAD10, COS5, COS9, YRA2, CBT1,
YKT6, SDS22, PXA2, TPO5, EBP2, MRPL38, MRP49, ELF1, RPS27A, SRP102, MCR1, LTV1, SDH3, CMC1, RCI50, SRP21, VPH2, UTP11, YJU3, YKL091C, CUE2, RRP14, SMY1, PSG1, AAN1,
MUD2, LHS1, OSI1, YNK1, YET1, YKL063C, BLI1, TOA2, TMA19, MDM35, CSE4, PRI2, VPS24, NFU1, YKL033W-A, GPX1, PAN3, ATP7, ARC19, CCE1, MRT4, CAP1, SFT1, RPL14A, MRP17,
DID4, MET14, ECM9, YKR005C, FOX2, YPT52, HEL1, VPS51, RQT4, SET3, SPO14, DAL80, DID2, FMP46, HFL1, MRS4, RPS21A, KTR2, BET3, YKR070W, DRE2, AIM29, YKR075C, MTD1, DAD2,
MRPL20, TVP38, TGL4, RPL40B, SKG1, LDB18, ATG10, UBI4, BPT1, EMC6, COX17, LMO1, DNM1, CMS1, NSE1, TEN1, POM34, IRC25, SDO1, SNF7, YLR036C, COX12, TRX1, EMA19, FCF2,
NRS1, OSW2, PER33, SND2, SPC3, RPL10, BOS1, EMP46, SRL2, NYV1, GIS3, HRT3, ERG27, LCL2, REX3, SRN2, APC2, ZRT2, PDC5, PUT1, ACF2, SMD3, ASP3-2, YLR162W, MAS1,
PUS5, SEC10, RPS31, UPS2, APS1, PEX13, NMT1, YKE2, ATG38, RSA3, YLR225C, ADY4, CDC42, IRC20, SSP120, SYM1, NDL1, YLR257W, VPS63, YPT6, TMA7, CMG1, SMD2, DBP9, PUT7,
ECI1, YLR287C, RPS30A, COQ11, SEC72, ATP14, YLR297W, YHC1, HRI1, UBC12, CDA1, IMH1, ATG39, MRPL15, EST2, RPL38, TMA10, REC102, RPS25B, GAS2, RPL26A, YLR345W, CIS1, NIT3, VPS38,
NMD4, RPS22B, ARC18, REH1, RPS29A, COX8, RPL31B, BLS1, CTR3, URA4, RPN13, ATG17, TSR2, LSM3, RPS1A, VMA6, YLR456W, YRF1-5, COS3, YML108W, PML39, TAF13, GIM5, ATP18, BET5,
ITT1, ERV41, RPS1B, MFT1, SML1, SPC2, AIM32, PRM6, VPS71, CGI121, SRC1, RCF1, TSA1, RPS18B, RPS17A, UNG1, OST6, RAD33, MRPL39, MIN4, TRM12, GLO1, YPT7, SEC59, UBC7,
MSS1, CSI1, TAP42, FAR8, SUB1, YET2, ARA2, FAR3, AAC1, SAM37, RNA14, KAR5, TVP18, ABF2, SDD2, VPS20, PDL32, YMR090W, SNZ1, MTG1, SRT1, YMR103C, SPG4, HFD1, MED11,
SHH3, ADE17, SAS2, DPI35, JLP2, RPS16A, IMP1, YMR155W, AIM36, MRPS8, ATG16, HLJ1, DDR48, PAI3, SIP18, FPY1, CTL1, ADD37, RTP1, YMR187C, MRPS17, SPG5, MRPL24, RPL36A, ICY1,
YMR206W, DML1, EFR3, UBP8, MTF1, RPS10B, TRI1, RNT1, RPL20A, COA6, GAD1, HOR7, COX7, TIF11, SAP30, RRN9, URA10, BUL1, AEP2, RIT1, YKU70, MRPL33, GOT1, JNM1, LIP1,
DYN3, UBP15, GLC8, SNO4, COS1, AAD14, FIG4, LEM3, KRE1, CUS2, HCH1, IST1, ORC5, ATX1, DSL1, GIS2, TEX1, RAD50, MPA43, SUI1, PDR16, URE2, JJJ1, CNM67, SSU72,
PEX17, RRG9, MRX7, RTT106, NNR1, SLZ1, KAR1, RPS3, MRPL22, IBD2, YNL162W-A, RPL42A, IGO1, NSG2, CUZ1, GIM3, PGA2, LSM7, YNL146W, MFA2, EAF7, FYV6, TOM22, CPT1, NRK1,
MRP35, MLS1, DMA2, CYB5, NOP15, YAF9, MIC27, RHO2, SNN1, END3, SWS2, TPM1, TOM7, RPL9B, OCA2, COG5, SNI445, SLM2, YIP3, YNL040W, GPI15, NCE103, SIW14, HHF2, SAM50,
PBI2, SPO1, YNL011C, PYP1, IDP3, ASI3, LST8, DOM34, CSE2, MRPL50, MPP6, PPG1, HUB1, EGO4, ARC35, LYS9, YNR061C, AAD15, YOL159C-A, ZPS1, DCP1, RIB4, CDC33, GAS4, YOL131W,
VPS68, YGK3, RPL25, MCH4, YOL118C, RRI2, ZEO1, INO4, YOL107W, NDJ1, TPT1, COQ3, MHF1, IRA2, ATP19, BRX1, MET22, GPM3, AIM39, RRT8, PEX15, NGL1, PRE6, OPI10, SIL1,
TLG2, HTZ1, MDM12, RPB11, IZH2, YOR015W, ERP4, YOR019W, HSP10, SFM1, PEP12, CKB2, GLO4, IRC23, TOM6, TMC1, VHS3, LPL1, RPL3, UFE1, VPS21, ARF3, RKI1, RPS7A, YOR097C,
OST2, VAM3, YOR111W, TRS33, GCY1, PFY1, LEO1, UBP2, ORT1, THI80, SPP2, SMP3, MRPL23, SLP1, PET123, GET4, SWT1, RPS28A, MED4, MPC54, SYC1, RPS30B, IES4, PEX27, RPB10,
SAS5, AIM41, RUD3, ODC2, MGE1, RPL33B, YOR238W, SSP2, ESA1, DGA1, APC5, TMA16, NAT5, SEC63, OSW1, CDC31, HNT3, RPN8, GPN2, RBL2, CAF20, HEM4, RFM1, YOR283W, HUA2,
RDL1, RDL2, RRP36, MPD1, YOR289W, RPS10A, UAF30, MBF1, RRG7, RPL20B, HSH49, GNT1, SNC2, REV1, TFB6, SNX3, PRE10, YOR365C, SCP1, RAD17, RPS12, HSP33, HSP32, SAM3, ATP15,
ACM1, YPL257W, YPL247C, SRP68, YAR1, SUI3, ALG5, RPL1A, SAR1, YPL216W, NIP7, SRP72, PGC1, YIG1, OXR1, APL5, MF(ALPHA)1, UIP4, CBC2, DAP1, MRX4, SVS1, RRD2, ATG5, PPT2,
PXA1, NOP53, RPL33A, RNY1, IDI1, YPL108W, DPC25, INA17, PNG1, EEB1, SEC62, RPS6A, ATP4, GPI2, YPL071C, MUK1, VPS28, CWC27, MFM1, GRX5, LCL1, KTR6, OAZ1, ARL3, YPL039W,
MET31, EGD1, YFS1, SRL4, VTC3, CTF19, CIP1, MRPS16, TAF3, RET3, SNF8, YPR003C, ICL2, TIF6, DSS4, ATP20, CCL1, YOP1, TIP41, MCM16, MAK3, SEC8, TFB4, ARO7, SPE3,
YPR071W, LTP1, DIB1, SUA7, YPR089W, RDS3, TMH18, YPR099C, MRPL51, SNT309, RPL11A, YTH1, RPN7, GLD1, PIS1, MRI1, NAT3, RPS23B, MSS18, RRP15, NCE102, SUE1, CUR1, MRP2, MET16,
HDA3, AOS1, PZF1, RPO26, MLC2, ARR2, COX1, AI1, AI2, AI3, AI4, AI5_ALPHA, AI5_BETA, ATP6, COB, OLI1, VAR1, SCEI, COX2, COX3, ECM1, PEX22, BOL1, YAL037W, POP5,
SAW1, FUN30, LDS1, FUN14, TFC3, SWD1, CDC15, UIP3, MIX23, SFT2, BNA4, ROX3, MRP21, AVT5, ATG8, PRX1, CMC2, SEC17, MOH1, PRE7, ERD2, MRPL16, APL3, YBL036C, POL12,
STU1, YBL029C-A, YBL028C, LSM2, HAP3, APN2, POP8, ACH1, PDR3, HTA2, ECM15, GPI18, UGA2, HHF1, HHT1, GRX7, POA1, PDX3, CST26, GIP1, FMP23, RFS1, YBR053C, MRX18, TSC3,
YBR062C, ECM8, RPL19A, YBR085C-A, RFC5, GWT1, SIP4, EXO70, SMC3, PSF2, IKS1, CHM7, UBX6, IRC18, SNX4, TAD2, KAR2, BET4, MAD2, YAR009C, YBR200W-A, YCL012C, YCR024C-B, EGO2, YDR034C-D,
MHF2, YBL005W-B, SNR19, RDN18-2, RDN25-2, YDR098C-B, SNR17B, CSH1, YER160C, IMP21, YER053C-A, YER138C, YER175W-A, YGR161C-D, SNR190, YGL041C-B, YGR035W-A, RUF5-2, LSO2, YGR204C-A, YHL009W-B, YHR050W-A, RDN58-2, CMI7, MCO6,
YJL113W, YLR157C-B, YKL068W-A, YLR156C-A, RDN37-2, HSK3, YLR154C-G, RRT15, YLR227W-B, DPA10, YLR361C-A, YML045W, YML039W, YMR045C, YSF3, YNL284C-B, AMK1, KSH1, YOL103W-B, YOL164W-A, MIP6, MCO10, YOR142W-B, YOR343W-B, YOR343W-A,
YPL257W-B, YPR158C-D, COA2, YPL038W-A, SPO24, YPR137C-B, YAL063C-A, MNC1, 15S_RRNa, 21S_RRNa, SNR31, SNR33, SNR4, SNR40, SNR42, SNR44, SNR45, SNR49, SNR5, SNR50, SNR57, SNR62, SNR9, SUS1, YBR012W-B,
YDR210C-D, YDR210W-B, YDR261C-D, YDR261W-A, YDR261W-B, YGR161W-B, YGR161W-C, YGR174W-A, YHR214C-D, YHR214C-E, YJR029W, YLR410W-B, YMR050C, YNL054W-B, YOR192C-B, YPR158W-B, YNCI0004W, YNCE0013W, YNCO0011W, YNCD0013C, RPM1, MIN6, RUF20, COX26, WIP1,
MEO1, RDN5-1, RDT1, YCL048W-A, CMI8, YER145C-A, DPC13, YGL194C-A, DPM2, DPC7, YLR146W-A, YPR145C-A, YPR170W-B, RUF5-1, RDN5-3, RDN18-1, RDN25-1, YHR054C-B, YHR052C-B, YJR107C-A

RNA-seq analysis - WT vs TF Deletion (indirect evidence; Nikolov 2022, PMID 35413952). Strain DC3. Condition: Grown to logarithmic growth phase in SD medium without uracil for 6 h at 30°C. Transcription factor gene deletion. Genes positively regulated (1545):
SEO1, NHP6B, YBR090C, TIM12, YBR096W, YMC2, SND3, CMD1, YSA1, CBP6, MRPL36, ATG14, OPY1, MEC1, YBR137W, YBR138C, RTC2, TBS1, RPB5, IFA38, YSY6, ARL1, UBS1, TYR1, POP7,
PEX32, UMP1, RPS6B, MBA1, NTC20, RPL21A, RIM2, AIM4, DER1, YBR209W, ERV15, AME1, SDS24, ATG12, SLX1, OM14, DAD3, ABD1, ERT1, YBR242W, GPX2, SRB6, RCF3, RIB5, POP4,
SHG1, YBR259W, MIC12, MRPL37, SDH8, DPB3, BSD2, VBA2, COS2, HMLALPHA1, MRC1, KRR1, PEX34, KAR4, SPS22, POF1, GRX1, MXR2, RRP7, HIS4, YCL002C, RER1, YCL001W-A, YCR001W, MRPL32,
CIT2, RVS161, POL4, CTO1, SRD1, PET18, MAK31, HTL1, HSP30, RIM1, RPS14A, BPH1, RBK1, MATALPHA2, YCR041W, YCR043C, PER1, CTR86, TAH1, AHC2, TUP1, YCR085W, YCR090C, OCA4, HMRA2,
HMRA1, YCR099C, COS7, ADY3, YPD1, OST4, FMP45, DTD1, RRI1, SHR3, MGT1, ARF1, RPL35A, RPL41A, INH1, FAP7, CDC36, ENT1, MSH5, RPN5, CRD1, BPL1, ARF2, RPL35B, RDI1,
RPL41B, CDC53, STF1, HNT1, EXP1, IWR1, MSS2, QRI7, SNU23, SRP14, UBX3, NUR1, YDL085C-A, RPL31A, YET3, BDF2, CBS1, COX9, PEX19, RAD59, LHP1, STP4, MRP10, FAD1, MTF2,
PRP11, MRX9, GPM2, ERP3, TSC13, GRX6, APC11, RPT2, PTC1, ATP16, NHP10, RMD1, YRB1, RAD57, MAF1, PSF1, RAD61, DAD1, ATG31, SES1, RAD28, MIX14, MRH1, RSM10, RPC11,
BAP3, DET1, EMC10, TGL2, UBC5, AIM7, RPS13, RRG1, RTR2, OCA6, DOS2, DOA4, FMP16, PAA1, SNF11, SHU2, PET100, TFB5, VPS41, TVP23, SSS1, SLU7, GRX3, TVP15, FOB1,
YDR114C, MRX14, APC4, DPB4, ECM18, SWF1, MTC5, RGP1, RUB1, TRM82, SEC5, TAF10, CDC37, ARG82, UBC1, CSN9, NVJ3, SAS4, PLP1, ATC1, UPS3, MSS116, CAB5, SPC19, RAV2,
YDR209C, GCD6, SPR28, YDR222W, HTB1, HTA1, COX20, FMN1, YDR248C, MET32, RMD5, RKM4, GLO2, YDR274C, PMP3, RNH202, PHM6, MRX10, DPP1, MGP12, NSE3, BFR2, GPI11, CPR5, HNT2,
PFU1, PMT7, SRB7, SSF2, IPK1, MCM21, YFT2, DAD4, TIM11, PEP7, SKP1, PEX3, MRX8, FCF1, HXT7, HXT6, SVF1, CNL1, GGA1, BCP1, SEM1, XRS2, DXO1, VPS74, FRQ1,
PHO92, ATP17, LSM6, SDH6, YRA1, COI1, NKP1, MUS81, IAT4, SPT3, SHE9, NCB2, HPT1, TRS120, SYF1, RPL12B, DYN2, RPN9, BNA7, GPI17, PPM1, RPS17B, RPS18A, GUK1, TLG1,
SDC1, RPL27B, PRP3, PEX29, VPS60, MZM1, RSM28, RPL37B, SAM2, LPP1, SDH7, EMI1, GRX2, SLF1, FPR2, QCR7, KRE28, IRC4, YRF1-1, RMD6, HPA3, VMA8, TCA17, YEL028W, VMA3,
RIP1, TIM9, PMP2, UBC8, GIM4, NOP16, PAC2, NTF2, PRE1, FAA2, SBH2, CHO1, CHZ1, PHM8, KRE29, MXR1, ERG28, SPO73, ISD11, RSM18, RPL34A, PCL6, RRT13, RGI1, TDA2,
ALD5, RPS24A, YOS1, SBH1, IES5, PUP3, RPS8B, SSA4, RTT105, LSM4, RPL23B, YER121W, NSA2, COM2, RPS26B, GLC7, GDI1, YER137C, YER138W-A, RTR1, EMP65, MAG1, LSM5, BUR6, GCG1,
TMT1, DMC1, FMP10, COS4, EMP47, FMP32, SEC53, OTU1, YPT1, RPL22B, HAC1, AGX1, CAF16, GYP8, SMX2, HSP12, YFL012W, SEC4, SPB4, LOC1, YPI1, RPN11, FAR7, MIC19, DCV1,
PES4, ULI1, ERJ5, KEG1, IRC6, KGD4, MNT2, ADH4, RMR1, PDE1, TAD1, KAP114, SEC15, TAN1, EMC4, VID30, OST5, MTC3, SDT1, BOL2, YGL204C, EMP24, DSD1, COX13, COX4,
YGL185C, MND1, ATG1, YRB30, YGL159W, LYS5, RPL9A, MRF1, GPI10, YGL138C, MRM2, RPL1B, GPG1, YGL118C, SNF4, CUE3, YGL108C, RPL28, USE1, MMS2, LCL3, MPC1, KXD1, RPB9, PYC1,
DUO1, PKP2, ERV14, TYW3, ALG13, HOP2, RPL24A, RPL30, GET1, MPO1, COG7, STF2, YGR016W, UGA1, VMA7, THG1, YGR026W, RPS25A, MSP1, ERV1, POP6, GSC2, TIM21, RPL26B, ACB1,
MTE1, NQM1, TAM41, MCO32, MUP1, LST7, SPR3, SPT4, VHT1, SMD1, PRP38, MRPL25, RPL11B, DRN1, VMA21, VOA1, YGR117C, RPS23A, VSB1, PHB1, PRE9, VPS62, BTN2, NAT2, RPL24B,
CCM1, YGR153W, GTO1, PEX35, PSD2, QCR9, TDA10, MVB12, CIR1, TRX2, PET54, BNS1, NAS6, YHB1, MIC26, SPG1, MPC3, CPD1, RAD2, BUD32, SAY1, FOL2, EFG1, RTT102, RNH70,
ERV29, BIO2, COS6, COS8, MUP3, ECM29, SPO11, RPS20, OTU2, YHL012W, LAG1, QCR10, LEU5, TIM10, RPL27A, VPS29, RPS27B, MYO1, YHI9, VMA10, DOG2, DOG1, COX6, CIC1, CUP1-1,
YHR054C, CUP1-2, RSC30, VMA22, PAN5, HTD2, RRP4, NOP10, SAE3, LRP1, ERP5, ORC6, LSM12, CIA2, YHR125W, IGO2, YHR138C, RPL42B, RPC10, MRPL6, SPO12, SPO16, LIN1, MPC2, SVP26,
SSP1, PFS1, CTF8, NVJ1, AIM18, CRG1, SOA1, YIL165C, YIL163C, BNR1, GUT2, RPL40A, REV7, TPM2, RPL16A, RRT14, AYR1, RHO3, COX5B, FMC1, FYV10, BMT5, LYS12, YIL089W, YIL086C,
SEC28, SPO22, HOP1, PCI8, RPS24B, YRB2, ARC15, YIL060W, YIL059C, RGI2, RPL34B, DFG10, PIG2, APQ12, EMC5, VID28, SNL1, EST3, URM1, NAS2, BET1, IST3, STS1, SEC11, INA22,
DCG1, DAL7, DAL3, YIR042C, NCE101, PRP21, ACO2, MBB1, RPS14B, RPS22A, RPL39, PFD1, ATG27, RFA3, QCR8, JJJ2, FMP33, FBP26, INO1, RPA34, RPB4, RPS21B, TRK1, NIT2, MTC1,
MDV1, CHS6, MRPL49, PET130, BBC1, RPC17, CTK2, SYS1, COX16, APL1, MHO1, SPC1, CAL4, PEX39, LSM8, MDE1, BNA1, PET191, GEF1, ISY1, HIT1, CDC8, APS2, YAE1, RFC2,
OPI3, MOG1, EAF6, TMH11, STE18, EMC2, RPL43B, YJR096W, YUH1, AIM25, VPS25, ILM1, XPT1, MCM22, TIM8, TTI2, IPA1, YJR142W, MGM101, YJR154W, AAD10, COS5, COS9, YRA2, CBT1,
YKT6, SDS22, PXA2, TPO5, EBP2, MRPL38, MRP49, ELF1, RPS27A, SRP102, MCR1, LTV1, SDH3, CMC1, RCI50, SRP21, VPH2, UTP11, YJU3, YKL091C, CUE2, RRP14, SMY1, PSG1, AAN1,
MUD2, LHS1, OSI1, YNK1, YET1, YKL063C, BLI1, TOA2, TMA19, MDM35, CSE4, PRI2, VPS24, NFU1, YKL033W-A, GPX1, PAN3, ATP7, ARC19, CCE1, MRT4, CAP1, SFT1, RPL14A, MRP17,
DID4, MET14, ECM9, YKR005C, FOX2, YPT52, HEL1, VPS51, RQT4, SET3, SPO14, DAL80, DID2, FMP46, HFL1, MRS4, RPS21A, KTR2, BET3, YKR070W, DRE2, AIM29, YKR075C, MTD1, DAD2,
MRPL20, TVP38, TGL4, RPL40B, SKG1, LDB18, ATG10, UBI4, BPT1, EMC6, COX17, LMO1, DNM1, CMS1, NSE1, TEN1, POM34, IRC25, SDO1, SNF7, YLR036C, COX12, TRX1, EMA19, FCF2,
NRS1, OSW2, PER33, SND2, SPC3, RPL10, BOS1, EMP46, SRL2, NYV1, GIS3, HRT3, ERG27, LCL2, REX3, SRN2, APC2, ZRT2, PDC5, PUT1, ACF2, SMD3, ASP3-2, YLR162W, MAS1,
PUS5, SEC10, RPS31, UPS2, APS1, PEX13, NMT1, YKE2, ATG38, RSA3, YLR225C, ADY4, CDC42, IRC20, SSP120, SYM1, NDL1, YLR257W, VPS63, YPT6, TMA7, CMG1, SMD2, DBP9, PUT7,
ECI1, YLR287C, RPS30A, COQ11, SEC72, ATP14, YLR297W, YHC1, HRI1, UBC12, CDA1, IMH1, ATG39, MRPL15, EST2, RPL38, TMA10, REC102, RPS25B, GAS2, RPL26A, YLR345W, CIS1, NIT3, VPS38,
NMD4, RPS22B, ARC18, REH1, RPS29A, COX8, RPL31B, BLS1, CTR3, URA4, RPN13, ATG17, TSR2, LSM3, RPS1A, VMA6, YLR456W, YRF1-5, COS3, YML108W, PML39, TAF13, GIM5, ATP18, BET5,
ITT1, ERV41, RPS1B, MFT1, SML1, SPC2, AIM32, PRM6, VPS71, CGI121, SRC1, RCF1, TSA1, RPS18B, RPS17A, UNG1, OST6, RAD33, MRPL39, MIN4, TRM12, GLO1, YPT7, SEC59, UBC7,

Systematic name: YCR084C
Product: chromatin-silencing transcriptional regulator TUP1
